Organism: Streptomyces exfoliatus (Streptomyces hydrogenans)

Sub-pathway: pentalenene from farnesyl diphosphate
Step 1 of 1: Pentalenene synthase, gene penA, UniProt Q55012, EC 4.2.3.7
  (2E,6E)-farnesyl diphosphate = pentalenene + diphosphate [RHEA:18081] PMID:12083921
  Cofactors: Mg(2+)
  Function: Catalyzes the cyclization of farnesyl diphosphate (FPP) to the tricyclic sesquiterpene pentalenene, which is the hydrocarbon precursor of the pentalenolactone family of antibiotics produced by a variety of Streptomyces species.

Pathway: pentalenene biosynthesis (sesquiterpene biosynthesis) in Streptomyces exfoliatus (Streptomyces hydrogenans).
